Organism: Sphingopyxis alaskensis (strain DSM 13593 / LMG 18877 / RB2256) (Sphingomonas alaskensis)

Sub-pathway: L-seryl-tRNA(Sec) from L-serine and tRNA(Sec)
Step 1 of 1: Serine--tRNA ligase, gene serS (Sala_0722), UniProt Q1GV79, EC 6.1.1.11
  tRNA(Ser) + L-serine + ATP = L-seryl-tRNA(Ser) + AMP + diphosphate + H(+) [RHEA:12292]
  tRNA(Sec) + L-serine + ATP = L-seryl-tRNA(Sec) + AMP + diphosphate + H(+) [RHEA:42580]
  Location: Cytoplasm
  Function: Catalyzes the attachment of serine to tRNA(Ser). Is also able to aminoacylate tRNA(Sec) with serine, to form the misacylated tRNA L-seryl-tRNA(Sec), which will be further converted into selenocysteinyl-tRNA(Sec).
  Evidence for the pathway: by sequence model

Pathway: selenocysteinyl-tRNA(Sec) biosynthesis (aminoacyl-trna biosynthesis) in Sphingopyxis alaskensis (strain DSM 13593 / LMG 18877 / RB2256) (Sphingomonas alaskensis).
